Type: protein
Organism: Homo sapiens

Curated causal relations that act on it:
- KDM6A (Lysine-specific demethylase 6A) increases the expression of [this protein] by transcriptional regulation.
  Evidence (PMID 24561908; Homo sapiens): Evidence for direct involvement of UTX in regulation of HOX gene activity was demonstrated through UTX knockdown experiments in HEK293T cells in which loss of UTX induced transcriptional repression of HOXA and HOXC clusters.

Regulated entity: HOXC11
Identifier: O43248
Protein name: Homeobox protein Hox-C11